ADP ribose 1''-phosphate (cpd22822) in ModelSEED biochemistry

formula C15H20N5O17P3, charge -4, mass 639.0; SMILES Nc1ncnc2c1ncn2[C@@H]1O[C@H](COP(=O)([O-])OP(=O)([O-])OC[C@H]2OC(OP(=O)([O-])[O-])[C@H](O)[C@@H]2O)[C@@H](O)[C@H]1O; InChIKey CUNFRFHBHMFVPH-TYASJMOZSA-J

Synonyms: adenosine diphosphate ribose 1'' phosphate

MetaCyc CPD-10794

Formed in:
- H2O + ADP-ribose 1'',2''-phosphate => H+ + ADP ribose 1''-phosphate (rxn22364, EC 3.1.4.-)
- ADP ribose 1''-phosphate [outside] <=> ADP ribose 1''-phosphate [inside] (rxn29895)
Consumed in:
- H2O + ADP ribose 1''-phosphate <=> Phosphate + ADPribose (rxn20820, EC 3.1.3.84)